Delta-11-acyl-CoAs (cpd26930) in ModelSEED biochemistry

formula C33H51N7O17P3RS, charge -4; SMILES */C=C/CCCCCCCCCC(=O)SCCNC(=O)CCNC(=O)[C@H](O)C(C)(C)COP(=O)([O-])OP(=O)([O-])OC[C@H]1O[C@@H](n2cnc3c(N)ncnc32)[C@H](O)[C@@H]1OP(=O)([O-])[O-]

Synonyms: (11E)-Delta(11)-acyl-CoA(4-); (11E)-Delta(11)-fatty acyl-CoA(4-); Trans-Delta-11-acyl-CoAs; a trans delta11 acyl-CoA; an (11E)-Delta(11)-fatty acyl-CoA; an (11E)-enoyl-CoA

MetaCyc Delta-11-acyl-CoAs, Trans-Delta-11-acyl-CoAs; ChEBI 84949

Formed in:
- O2 + ACYL-COA + Donor-H2 <=> 2 H2O + Acceptor + Delta-11-acyl-CoAs (rxn17123, EC 1.14.19.5)
- O2 + 2 H+ + ACYL-COA + 2 FERROCYTOCHROME-B5 <=> 2 H2O + Delta-11-acyl-CoAs + 2 FERRICYTOCHROME-B5 (rxn48331)
- O2 + 2 H+ + an 11,12-saturated fatty acyl-CoA + 2 Fe(II)-[cytochrome b5] <=> 2 H2O + Delta-11-acyl-CoAs + 2 Fe(III)-[cytochrome b5] (rxn52274)